(Glc)2 (GlcNAc)2 (Man)5 (PP-Dol)1
KEGG glycan G12027

[Properties]
- Mass: 1541.4 (PP-Dol)
- Composition: (Glc)2 (GlcNAc)2 (Man)5 (PP-Dol)1

[Cross-references]
- CCSD
- GlyTouCan: G27929ZE
- JCGGDB: JCGG-STR028028
